DSB repair
Autophagy Roles in Genome Maintenance. Susanna Ambrosio, et al. Cancers (Basel). 2020 Jul;12(7):1793. PMC7407194, Figure 2

Mechanisms of DSB repair. (a) Following the recruitment and activation of ATM (ATM serine/protein kinase), the nuclease MRN (MRE11 (MRE11 homolog, double strand break repair nuclease)/RAD50 (RAD50 double strand break repair protein)/NBN (nibrin), along with its cofactor RBBP8 (RB binding protein 8) and other accessory proteins, such as BRCA1(BRCA1 DNA repair associated), initiates the 5′-3′ resection of the DNA ends, resulting in the creation of 3′-OH ssDNA tails on both ends of the break. Next, long range resection is achieved by EXO1 (exonuclease 1), DNA2 (DNA replication helicase/nuclease 2) and BLM (BLM RecQ like helicase). (b) The ssDNA-ends are coated and stabilized by RPA (replication protein A). (c) RPA is replaced from ssDNA ends by RAD51 (RAD51 recombinase) in a BRCA2 (BRCA2 DNA repair associated)-dependent process and formation of the RAD51 multimeric filament on ssDNA occurs. (d) RAD51-ssDNA filament can then strand invade a homologous dsDNA, leading to displacement on one strand of the intact DNA duplex and formation of a D-loop. (e) Following strand exchange, the resulting Holliday junction is resolved. (f) NHEJ (Non-homologous end joining) pathway initiates with the ATM-mediated phosphorylation of 53BP1, required for the recruitment of the anti-resection proteins RIF1 (replication timing regulatory factor 1) to the DSBs (double strand breaks) and inhibition of DNA resection (g). 53BP1 (TP53 (tumor protein p53)-binding protein 1) promotes the binding of XRCC5/XRCC6 (X-ray repair cross-complementing protein 6 and 5) heterodimer to the two ends of the DSB. (h) DNA-PKcs (DNA-dependent protein kinase catalytic subunit) acts as a scaffold protein that tethers the broken ends together. (i) The LIG4 (DNA ligase 4)/XRCC4 (X-ray repair cross complementing 4)/NHEJ1 (non-homologous end joining factor 1) complex ligates the DNA ends. Black arrows (↑) and perpendicular lines (⊥) indicate activation and repression, respectively.

Automatic matches of the figure's words to Homo sapiens gene names (unchecked): ATM, XRCC6, H2AX, RBBP8, BLM, RIF1, BRCA2, RAD51, NHEJ1
